# MAGOHB
Organism: Homo sapiens
Identifier: Q96A72
Protein name: Protein mago nashi homolog 2

Regulation collected from pathway and interaction resources:
1. AR (Androgen receptor) regulates transcription of MAGOHB [HTRIdb; PMID 20610535]
2. STAT6 (Signal transducer and activator of transcription 6) regulates transcription of MAGOHB [PAZAR; PMID 21828071]
3. Binding partners, no direction known: AMOTL2 [HPRD, HuRI, IntAct; PMID 16189514, 32296183]; CALCOCO2 [HuRI, IntAct; PMID 25416956, 32296183]; CCDC102B [HuRI, IntAct; PMID 25416956, 32296183]; HMG20A [HPRD, HuRI, IntAct, SPIKE; PMID 16189514, 32296183]; IKZF3 [HuRI, IntAct; PMID 21516116, 25416956, 32296183]; RBM8A [HINT, HPRD, HuRI, IntAct, SPIKE; PMID 26496610, 28502770, 29301961, 30705154, 30728453, 35271311, 16501559, 16189514, 25416956, 32296183]; TLE5 [HuRI, InnateDB; PMID 25416956]; YWHAG [DOMINO, HPRD, SPIKE; PMID 15324660]; ZNF398 [HuRI, IntAct; PMID 25416956, 32296183]; ZNF426 [HuRI, IntAct; PMID 32296183]

Intercellular roles and location: intracellular, transmembrane